Pathway figure: Genome-Wide Analysis of Alternative Splicing and Non-Coding RNAs Reveal Complicated Transcriptional Regulation in Cannabis sativa L.
Paper: Genome-Wide Analysis of Alternative Splicing and Non-Coding RNAs Reveal Complicated Transcriptional Regulation in Cannabis sativa L. Bin Wu, et al. Int J Mol Sci. 2021 Nov;22(21):11989. PMC8584933, F1
Automatic matches of the figure's words to Homo sapiens gene names (unchecked): LOX, KLHL27, CPP

Caption: Proposed THCA and CBDA biosynthetic pathway in C. sativa. LOX: lipoxygenase; HPL: hydroperoxide lyase; AAE: acyl-activating enzyme; DXS: 1-deoxy-D-xylulose-5-phosphate synthase; DXR: 1-deoxy-D-xylulose 5-phosphate reductoisomerase; MCT: 2-C-methyl-D-erythritol 4-phosphate cytidylyltransferase; CMK: 4-diphosphocytidyl-2-C-methyl-D-erythritol kinase; MDS: 2-C-methyl-D-erythritol 2,4-cyclodiphosphate synthase; HDS: 4-hydroxy-3-methylbut-2-en-1-yl diphosphate synthase; HDR: 4-hydroxy-3-methylbut-2-enyl diphosphate reductase; IPPI: Isopentenyl diphosphate isomerase; GPPS: Geranyl diphosphate synthase; OLS: olivetol synthase; PT: prenyltransferase; THCAS: tetrahydrocannabinolic acid synthase; CBDAS: cannabidiolic acid synthase.
